MNXR181800: aldehyde dehydrogenase [NAD(P)+]

Reaction: (+)-artemisinate (MNXM13415) + NADP(+) (MNXM5) + H2O (WATER) = 2-hydroxypentadecanoic acid (MNXM35184) + NADPH (MNXM738702)
Not balanced or not checked.
Compounds:
- (+)-artemisinate (MNXM13415; chebi:64782), C15H21O2, charge -1, SMILES C=C(C(=O)[O-])[C@@H]1CC[C@@H](C)[C@@H]2CCC(C)=C[C@@H]21
- NADP(+) (MNXM5; chebi:58349), C21H25N7O17P3, charge -3, SMILES NC(=O)C1=CC=C[N+]([C@@H]2O[C@H](COP(=O)([O-])OP(=O)([O-])OC[C@H]3O[C@@H](N4C=NC5=C4N=CN=C5N)[C@H](OP(=O)([O-])[O-])[C@@H]3O)[C@@H](O)[C@H]2O)=C1
- H2O (WATER; mnx:WATER), H2O, charge 0, SMILES [H]O[H]
- 2-hydroxypentadecanoic acid (MNXM35184; chebi:84853), C15H30O3, charge 0, SMILES CCCCCCCCCCCCCC(O)C(=O)O
- NADPH (MNXM738702; chebi:57783), C21H26N7O17P3, charge -4, SMILES NC(=O)C1=CN([C@@H]2O[C@H](COP(=O)([O-])OP(=O)([O-])OC[C@H]3O[C@@H](N4C=NC5=C4N=CN=C5N)[C@H](OP(=O)([O-])[O-])[C@@H]3O)[C@@H](O)[C@H]2O)C=CC1
EC numbers: 1.2.1.5 (aldehyde dehydrogenase [NAD(P)(+)])

The same reaction in each source database:
- ModelSEED rxn36483 (aldehyde dehydrogenase [NAD(P)+]; ALDEHYDE-DEHYDROGENASE-NADORNOP+-RXN.c.metaexp.CPD-13248_CPD-8473_NADP_NADPH; ALDH; aldehyde:NAD(P)+ oxidoreductase): H2O + NADP + 7 H+ + artemisinate = NADPH + 2-hydroxypentadecanoate
